CCL3L1 (chemokine (C-C motif) ligand 3-like 1)
Signalling relations curated in SPIKE. Organism: Homo sapiens.

Upstream: FOXL2 activates (+) CCL3L1 by transcription regulation [Batista 2007, PMID 17360647]
Downstream: CCL3L1 activates (+) CCR5 by physical interaction [Miyakawa 2002, PMID 11734558]